Curcuma aromatica root oil Drug Metabolism (SMP0128911)

Organism: Homo sapiens
Category: Metabolite Pathway / Metabolic

Compounds and other labels in the diagram:
Amino acids; Protein